Organism: Homo sapiens
Assembly: Heteropentadecamer

Components:
INTS11 (Integrator complex subunit 11, UniProt Q5TA45), 1 copy
INTS3 (Integrator complex subunit 3, UniProt Q68E01), 1 copy
INTS5 (Integrator complex subunit 5, UniProt Q6P9B9), 1 copy
INTS8 (Integrator complex subunit 8, UniProt Q75QN2), 1 copy
INTS1 (Integrator complex subunit 1, UniProt Q8N201), 1 copy
INTS12 (Integrator complex subunit 12, UniProt Q96CB8), 1 copy
INTS4 (Integrator complex subunit 4, UniProt Q96HW7), 1 copy
INTS15 (Integrator complex subunit 15, UniProt Q96N11), 1 copy
INTS14 (Integrator complex subunit 14, UniProt Q96SY0), 1 copy
INTS2 (Integrator complex subunit 2, UniProt Q9H0H0), 1 copy
INTS9 (Integrator complex subunit 9, UniProt Q9NV88), 1 copy
INTS7 (Integrator complex subunit 7, UniProt Q9NVH2), 1 copy
INTS13 (Integrator complex subunit 13, UniProt Q9NVM9), 1 copy
INTS10 (Integrator complex subunit 10, UniProt Q9NVR2), 1 copy
INTS6 (Integrator complex subunit 6, UniProt Q9UL03), 1 copy

EC: 3.1.27
PDB structures: 7BFP, 7BFQ, 6SN1, 5V8W
EMDB maps: EMD-12165, EMD-12166, EMD-12164, EMD-12163
hu.MAP: huMAP3_00628.1, huMAP3_06382.1, huMAP3_14818.1, huMAP3_09363.1, huMAP3_05510.1, huMAP3_01623.1, huMAP3_08985.1
Evidence: biological system reconstruction evidence based on inference from background scientific knowledge used in manual assertion (ECO:0005547)
References: PMID 32647223, PMID 33548203, PMID 32697989, PMID 39592860, PMID 38570683

Complex: Integrator core complex
Complex Portal accession: CPX-6441

Plays a role the regulation of gene expression by targeting RNA polymerase II (CPX-2387/CPX-7481) to cause the premature transcription termination of coding and non-coding RNAs, inducing promoter-proximal termination at promoters and attenuating nonproductive transcription at enhancers.. The Integrator positions its cleavage module (INTS4, INTS9 and INTS11) at the RNA exit tunnel of RNA polymerase II ensuring that the exiting nascent RNA moves directly into the endonuclease active site for cleavage.

Properties: The central scaffold of the core complex is formed by the backbone (INTS1-INTS2-INTS7) and shoulder (INTS5-INTS8) modules. The RNA endonuclease subunit INTS11 binds a catalytically inactive homolog INTS9 and a scaffold subunit INTS4 to form a cleavage module whilst INTS3-INTS6 act as asensor sensor of single-stranded DNA.

Gene Ontology: snRNA binding (GO:0017069); transcription elongation regulator activity (GO:0003711); regulation of transcription elongation from RNA polymerase II promoter (GO:0034243); endonuclease activity (GO:0004519); nucleus (GO:0005634); integrator complex (GO:0032039); snRNA processing (GO:0016180)